Non-structural proteins of bovine viral diarrhea virus
Non-structural proteins of bovine viral diarrhea virus. Shanshan Chi, et al. Virus Genes. 2022 May 25 ;58(6):491-500. PMC9131992, F4

BVDV NS4B inhibits the RLR-mediated signaling pathway []

Text mining of the figure suggests these Homo sapiens genes: MAVS, IRF3, CTD
